Causal activity model. Organism: Homo sapiens.

1. receptor decoy activity, enabled by CTLA4 [direct assay: PMID 11279502]
   input: CD80 [PMID 11279502]
   occurs in: plasma membrane [PMID 28484017]
   part of: negative regulation of T cell receptor signaling pathway (part of negative regulation of T cell activation) [PMID 11279502]
   directly negatively regulates (-) step 2 (CD80 receptor ligand activity) [direct assay: PMID 11279502]

2. receptor ligand activity, enabled by CD80 [direct assay: PMID 12196291]
   input: CD28 [PMID 12196291]
   occurs in: plasma membrane (part of professional antigen presenting cell) [PMID 38467718]
   part of: positive regulation of T cell receptor signaling pathway [PMID 12196291]
   directly positively regulates (+) step 3 (CD28 transmembrane signaling receptor activity) [direct assay: PMID 12196291]

3. transmembrane signaling receptor activity, enabled by CD28 [direct assay: PMID 12196291]
   input: T cell receptor complex [PMID 12196291]
   occurs in: plasma membrane (part of CD4-positive, alpha-beta T cell) [PMID 35397202]
   part of: positive regulation of T cell receptor signaling pathway [PMID 12196291, PMID 1650475]
   directly positively regulates (+) step 5 (alpha-beta T cell receptor complex MHC class II receptor activity) [direct assay: PMID 12196291]

4. peptide antigen binding, enabled by MHC class II protein complex [direct assay: PMID 21502329]
   occurs in: plasma membrane (part of professional antigen presenting cell) [PMID 18305173]
   part of: antigen processing and presentation of exogenous peptide antigen via MHC class II [PMID 32341563]
   directly positively regulates (+) step 5 (alpha-beta T cell receptor complex MHC class II receptor activity) [direct assay: PMID 21502329]

5. MHC class II receptor activity, enabled by alpha-beta T cell receptor complex (made of CD247, CD3D, CD3E, CD3G, TRAC, TRB) [direct assay: PMID 1323144]
   occurs in: plasma membrane (part of T cell) [PMID 11390434]
   part of: T cell receptor signaling pathway [PMID 1323144]
   directly positively regulates (+) step 6 (CD4 coreceptor activity) [direct assay: PMID 1323144]

6. coreceptor activity, enabled by CD4 [direct assay: PMID 2823150]
   input: LCK [PMID 12517957]
   occurs in: plasma membrane (part of CD4-positive, alpha-beta T cell) [PMID 19333378, PMID 2823150]
   part of: T cell receptor signaling pathway [PMID 2823150]

Gene products: CD247, CD28, CD3D, CD3E, CD3G, CD4, CD80, CTLA4, LCK, TRAC, TRB

Model: CTLA4 inhibits T-cell activation by acting as a decoy receptor for CD80 (Human).